TMEM238 (Homo sapiens): relations recorded in Comparative Toxicogenomics Database
Gene-to-gene relations here were derived automatically, often by joining two papers through a shared chemical. They need not mean that one gene acts on the other.

TMEM238 has its expression controlled by TGFB1 [PMID 30165855].
TMEM238 is affected by 17beta-estradiol [PMID 30165855]; Bisphenol B [PMID 32387340]; Lactic Acid [PMID 30851411]; aflatoxin B1 [PMID 32234424]; benzo[a]pyrene [PMID 32234424]; bisphenol A [PMID 32387340]; cisplatin [PMID 27392435]; ozone [PMID 35430440]; paracetamol [PMID 29067470]; sodium arsenite [PMID 34032870].